EC 1.1.1.197: 15-hydroxyprostaglandin dehydrogenase (NADP(+))

Reaction catalysed:
- prostaglandin E1 + NADP(+) = 15-oxoprostaglandin E1 + NADPH + H(+)
Comments:
- Acts on prostaglandins E2, F2alpha and B1, but not on prostaglandin D2 (cf. EC 1.1.1.141 and EC 1.1.1.196).
- May be identical with EC 1.1.1.189.
Class: Oxidoreductases (EC 1.-.-.-) > Acting on the CH-OH group of donors (EC 1.1.-.-) > With NAD(+) or NADP(+) as acceptor (EC 1.1.1.-)
Rhea reactions: prostaglandin E1 + NADP(+) = 15-oxoprostaglandin E1 + NADPH + H(+) (RHEA:11636)

Swiss-Prot proteins (8 in 8 organisms):
- Bos taurus (Bovine): CBR1 (Q3SZD7)
- Homo sapiens (Human): CBR1 (P16152)
- Macaca fascicularis (Crab-eating macaque) (Cynomolgus monkey): CBR1 (Q8MI29)
- Mus musculus (Mouse): Cbr1 (P48758)
- Oryctolagus cuniculus (Rabbit): CBR1 (P47844)
- Pongo abelii (Sumatran orangutan) (Pongo pygmaeus abelii): CBR1 (Q5RCU5)
- Rattus norvegicus (Rat): Cbr1 (P47727)
- Sus scrofa (Pig): CBR1 (Q28960)
